Organism: Yersinia pseudotuberculosis serotype O:1b (strain IP 31758)

Sub-pathway: glycerone phosphate from L-rhamnose
Step 1 of 3: L-rhamnose isomerase, gene rhaA (YpsIP31758_3756), UniProt A7FN82, EC 5.3.1.14
  L-rhamnopyranose = L-rhamnulose [RHEA:23160]
  Cofactors: Mn(2+)
  Location: Cytoplasm
  Evidence for the pathway: by sequence model
Step 3 of 3: Rhamnulose-1-phosphate aldolase, gene rhaD (YpsIP31758_3757), UniProt A7FN83, EC 4.1.2.19
  L-rhamnulose 1-phosphate = (S)-lactaldehyde + dihydroxyacetone phosphate [RHEA:19689]
  Cofactors: Zn(2+)
  Location: Cytoplasm
  Evidence for the pathway: by sequence model

Pathway: L-rhamnose degradation (carbohydrate degradation) in Yersinia pseudotuberculosis serotype O:1b (strain IP 31758).
